A pathway in Mus musculus.

Steps of the pathway:
- Fasl is linked to (Fadd, CASP10, Daxx, Faf1, Fas)
- Stress -> ROS (dashed line)
- Gm10108 -> (Apaf1, Casp9)
- (Apaf1, Casp9) -> Casp3
- Casp3 is linked to Casp3
- Casp3 -> Proteasome
- Casp3 -> [Apoptosis]
- Casp3 -> Casp6
- Casp3 -> Pak1
- Casp3 -> Parp1 + Rb1 + Arhgdib + Prkdc + Dffa + Spna2 (Sptan1)
- Casp6 -> (Lmnb1, Lmnb2, Lmna)
- Proteasome -> [NFK-B Pathway]
- [NFK-B Pathway] -> [Cell Survival]
- (Il1a, Tnf) -> Mapkapk2 (promoted by Stress; dashed line)
- Daxx -> Map2k4
- Map2k4 -> Mapk8 (also taking part, side not shown in the drawing: Phosphate)
- Mapk8 -> Jun (also taking part, side not shown in the drawing: Phosphate)
- Daxx -> (Fadd, CASP10, Daxx, Faf1, Fas) (inhibited by Hspb1)
- Faf1 -> (Fadd, CASP10, Daxx, Faf1, Fas) (inhibited by FAP-1 (Ptpn13))
- Casp8 -> Casp8 (inhibited by Cflar, FAP-1 (Ptpn13))
- Casp8 -> Casp3
- Casp8 -> Casp7
- Casp7 -> Map3k1
- Map3k1 -> Map2k4 (also taking part, side not shown in the drawing: Phosphate)
- CASP10 -> Casp7
- Glutathione -| ROS (promoted by Hspb1)
- Cflar -| Fadd
- Hspb1 -> Hspb1 (with Mapkapk3, Mapkapk2)
- Ceramide -> Map3k7
- Map3k7 -> Map2k4 (also taking part, side not shown in the drawing: Phosphate)
- Hspb1 -> Hspb1
- Hspb1 -> Hspb1 + Phosphate
- Hspb1 -> Proteasome
- (Pak1, Pak2) -> Map3k1 (also taking part, side not shown in the drawing: Phosphate)
- Dffb -> Dffb
- Dffb -> DNA presentation
- DNA presentation -> [Apoptosis]
- Apaf1 -> Apaf1

Gene products (38): Sptan1, Il1a, Faf1, Casp7, Hspb1, Ripk2, Dffb, Pak1, Apaf1, Daxx, Mapkapk2, Casp8, Parp1, Dffa, Arhgdib, Gm10108, Fasl, Fadd, Rb1, Mapk8, Jun, Mapkapk3, Map2k4, Casp6, Pak2, Map3k7, Lmnb1, Lmnb2, Casp9, Cflar, Bcl2, Map3k1, Casp3, Tnf, Prkdc, Lmna, Ptpn13, Fas

Small molecules: Phosphate, Glutathione, Ceramide

Pathway name: FAS pathway and stress induction of HSP regulation
Organism: Mus musculus. WikiPathways WP571.
This pathway was inferred from Homo sapiens pathway WP314(r21341)] with a 94% conversion rate.
Classified as: FasL mediated signaling pathway

This pathway describes the Fas induced apoptosis and interplay with Hsp27 in response to stress.

More info: BioCarta.

Linked pathways: Apoptosis; Cell Survival; NFK-B Pathway
Diagram labels: FAS Pathway; Stress Induction of HSP regulation; Mitochondria Pathway; 3x-P; Necrosis; Apoptosome; Cut; Nucleus
Notes on components:
- Spna2 (Sptan1): Interim Symbol: Spna1 predicted and Name: spectrin alpha 1 (predicted)
- Ripk2: receptor (TNFRSF)-interacting serine-threonine kinase 2
- Arhgdib: Interim Symbol: Arhgdib predicted and Name: Rho, GDP dissociation inhibitor (GDI) beta (predicted)
References:
- Creagh EM et al. (2000) Heat shock proteins--modulators of apoptosis in tumour cells. Leukemia. PMID 10914538